UDP-N-acetyl-alpha-D-glucosamine biosynthesis in Vibrio parahaemolyticus serotype O3:K6 (strain RIMD 2210633)

Class: Nucleotide-sugar biosynthesis

Sub-pathway: N-acetyl-alpha-D-glucosamine 1-phosphate from alpha-D-glucosamine 6-phosphate (route II)
Step 2 of 2: Bifunctional protein GlmU, gene glmU (VP3067), UniProt Q87KB0, EC 2.7.7.23, 2.3.1.157
  alpha-D-glucosamine 1-phosphate + acetyl-CoA = N-acetyl-alpha-D-glucosamine 1-phosphate + CoA + H(+) [RHEA:13725]
  N-acetyl-alpha-D-glucosamine 1-phosphate + UTP + H(+) = UDP-N-acetyl-alpha-D-glucosamine + diphosphate [RHEA:13509]
  Cofactors: Mg(2+)
  Location: Cytoplasm
  Function: Catalyzes the last two sequential reactions in the de novo biosynthetic pathway for UDP-N-acetylglucosamine (UDP-GlcNAc). The C-terminal domain catalyzes the transfer of acetyl group from acetyl coenzyme A to glucosamine-1-phosphate (GlcN-1-P) to produce N-acetylglucosamine-1-phosphate (GlcNAc-1-P), which is converted into UDP-GlcNAc by the transfer of uridine 5-monophosphate (from uridine 5-triphosphate), a reaction catalyzed by the N-terminal domain.
  Evidence for the pathway: by sequence model

Sub-pathway: UDP-N-acetyl-alpha-D-glucosamine from N-acetyl-alpha-D-glucosamine 1-phosphate
Step 1 of 1: Bifunctional protein GlmU, gene glmU (VP3067), UniProt Q87KB0, EC 2.7.7.23, 2.3.1.157
  alpha-D-glucosamine 1-phosphate + acetyl-CoA = N-acetyl-alpha-D-glucosamine 1-phosphate + CoA + H(+) [RHEA:13725]
  N-acetyl-alpha-D-glucosamine 1-phosphate + UTP + H(+) = UDP-N-acetyl-alpha-D-glucosamine + diphosphate [RHEA:13509]
  Cofactors: Mg(2+)
  Location: Cytoplasm
  Evidence for the pathway: by sequence model
